# ACVR1+ACVR2A
Organism: Homo sapiens

Ligands in cell-cell communication lists:
1. BMP5 (Bone morphogenetic protein 5): listed by CellChatDB (via LIANA), CellChatDB v2, CellPhoneDB (via LIANA), CellPhoneDB v5, ICELLNET (via LIANA), ICELLNET v2, LIANA consensus, OmniPath ligrecextra; BMP signalling; secreted signaling; KEGG: hsa04350; Signaling by BMP; ligand-receptor; Cytokine: TGF; stimulation; PMID 26893264, 22710174, 27481709
2. BMP6 (Bone morphogenetic protein 6): listed by CellChatDB (via LIANA), CellChatDB v2, CellPhoneDB (via LIANA), CellPhoneDB v5, ICELLNET (via LIANA), ICELLNET v2, LIANA consensus, OmniPath ligrecextra; BMP signalling; secreted signaling; KEGG: hsa04350; Signaling by BMP; ligand-receptor; Cytokine: TGF; stimulation; PMID 26893264, 22710174, 27481709
3. BMP7 (Bone morphogenetic protein 7): listed by CellChatDB (via LIANA), CellChatDB v2, CellPhoneDB (via LIANA), CellPhoneDB v5, ICELLNET (via LIANA), ICELLNET v2, LIANA consensus, OmniPath ligrecextra; BMP signalling; secreted signaling; KEGG: hsa04350; Signaling by BMP; ligand-receptor; Cytokine: TGF; stimulation; PMID 26893264, 22710174, 27481709
4. BMP8A (Bone morphogenetic protein 8A): listed by CellChatDB (via LIANA), CellChatDB v2, CellPhoneDB (via LIANA), CellPhoneDB v5, ICELLNET (via LIANA), ICELLNET v2, LIANA consensus, OmniPath ligrecextra; BMP signalling; secreted signaling; KEGG: hsa04350; Signaling by BMP; ligand-receptor; Cytokine: TGF; stimulation; PMID 26893264, 22710174, 27481709
5. BMP8B (Bone morphogenetic protein 8B): listed by CellChatDB (via LIANA), CellChatDB v2, ICELLNET (via LIANA), ICELLNET v2, LIANA consensus; BMP signalling; secreted signaling; KEGG: hsa04350; Cytokine: TGF; PMID 26893264, 27481709
6. INHBA+INHBB: listed by CellPhoneDB (via LIANA), CellPhoneDB v5, LIANA consensus, OmniPath ligrecextra; Signaling by Inhibin/Activin; ligand-receptor; PMID 22710174
7. INHA (Inhibin alpha chain): listed by CellPhoneDB v5, OmniPath ligrecextra; Signaling by Inhibin/Activin; ligand-receptor; PMID 22710174, 22991378
8. BAMBI (BMP and activin membrane-bound inhibitor homolog): listed by OmniPath ligrecextra; inhibition
9. INHA+INHBA: listed by OmniPath ligrecextra
10. INHA+INHBB: listed by OmniPath ligrecextra
11. INHBA (Inhibin beta A chain): listed by CellPhoneDB (via LIANA)
12. INHBA+INHA: listed by CellPhoneDB v5; Signaling by Inhibin/Activin; ligand-receptor; PMID 22710174, 22991378
13. INHBB (Inhibin beta B chain): listed by CellPhoneDB (via LIANA)
14. INHBB+INHA: listed by CellPhoneDB v5; Signaling by Inhibin/Activin; ligand-receptor; PMID 22710174, 22991378